Total synthetic pathway towards salinosporamide A (4) by Nereus Pharmaceuticals
Salinosporamide Natural Products: Potent 20S Proteasome Inhibitors as Promising Cancer Chemotherapeutics. Tobias A. M. Gulder, et al. Angew Chem Int Ed Engl. ;49(49):9346-9367. PMC3103133, SF11

Total synthetic pathway towards salinosporamide A (4) by Nereus Pharmaceuticals. NAD+=nicotinamide adenine dinucleotide (oxidized form).
